Reaction: 2-oxoglutarate (MNXM1368744) + NAD(P)H (MNXM162231) + NH4(+) (MNXM729302) = NAD(P) (MNXM137) + L-glutamate (MNXM741173) + H2O (WATER)
Not balanced or not checked.
Compounds:
- 2-oxoglutarate (MNXM1368744; chebi:16810), C5H4O5, charge -2, SMILES O=C([O-])CCC(=O)C(=O)[O-]
- NAD(P)H (MNXM162231; metacycM:NADH-P-OR-NOP), C21H26N7O14P2*, charge -2, SMILES [*]O[C@@H]1[C@H](O)[C@@H](COP(=O)([O-])OP(=O)([O-])OC[C@H]2O[C@@H](N3C=CCC(C(N)=O)=C3)[C@H](O)[C@@H]2O)O[C@H]1N1C=NC2=C1N=CN=C2N
- NH4(+) (MNXM729302; chebi:28938), H4N, charge 1, SMILES [H][N+]([H])([H])[H]
- NAD(P) (MNXM137; metacycM:NAD-P-OR-NOP), C21H25N7O14P2*, charge -1, SMILES [*]O[C@@H]1[C@H](O)[C@@H](COP(=O)([O-])OP(=O)([O-])OC[C@H]2O[C@@H]([N+]3=CC=CC(C(N)=O)=C3)[C@H](O)[C@@H]2O)O[C@H]1N1C=NC2=C(N)N=CN=C21
- L-glutamate (MNXM741173; chebi:29985), C5H8NO4, charge -1, SMILES [NH3+][C@@H](CCC(=O)[O-])C(=O)[O-]
- H2O (WATER; mnx:WATER), H2O, charge 0, SMILES [H]O[H]

The same reaction in each source database:
- MetaCyc: NAD(P)+ + H2O + L-glutamate <=> NAD(P)H + 2-oxoglutarate + ammonium + H+
- ModelSEED: H2O + L-Glutamate + NAD-P-OR-NOP = NH3 + 2-Oxoglutarate + H+ + NADH-P-OR-NOP
- ModelSEED: H2O + L-Glutamate + NAD-P-OR-NOP = 2-Oxoglutarate + H+ + NH4+ + NADH-P-OR-NOP

Names: glutamate dehydrogenase [NAD(P)+]; GLUTAMATE-DEHYDROGENASE-NADP+-RXN.c; Glutamate dehydrogenase (NAD(P)+); Glutamic dehydrogenase; L-glutamate:NAD(P)+ oxidoreductase (deaminating); glutamate dehydrogenase 2; glutamate dehydrogenase [NAD(P)]; glutamic dehydrogenase; GLUTAMATE-DEHYDROGENASE-NADP+-RXN.m; glutamate dehydrogenase [NAD(P)(+)]
EC numbers: 1.4.1.3 (glutamate dehydrogenase [NAD(P)(+)])
Source identifiers: MetaCyc GLUTAMATE-DEHYDROGENASE-NADP+-RXN, ModelSEED rxn19826, ModelSEED rxn27886, ModelSEED rxn47423
MetaNetX MNXR115927
